Reaction catalysed:
- a beta-D-Gal-(1->4)-beta-D-Glc-(1<->1)-Cer(d18:1(4E)) + CMP-N-acetyl-beta-neuraminate = a ganglioside GM3 (d18:1(4E)) + CMP + H(+)
Rhea reactions: a beta-D-Gal-(1->4)-beta-D-Glc-(1<->1)-Cer(d18:1(4E)) + CMP-N-acetyl-beta-neuraminate = a ganglioside GM3 (d18:1(4E)) + CMP + H(+) (RHEA:18417)
Pathways recorded on its proteins:
- Glycolipid biosynthesis (1)

Swiss-Prot proteins (5 in 5 organisms):
- Bos taurus (Bovine): ST3GAL5 (Q70D51)
- Homo sapiens (Human): ST3GAL5 (Q9UNP4)
- Mus musculus (Mouse): St3gal5 (O88829)
- Pan troglodytes (Chimpanzee): ST3GAL5 (Q6KB55)
- Rattus norvegicus (Rat): St3gal5 (Q68G12)

This is EC 2.4.3.9, lactosylceramide alpha-2,3-sialyltransferase.
Other names: CMP-acetylneuraminate-lactosylceramide-sialyltransferase; cytidine monophosphoacetylneuraminate-lactosylceramide alpha2,3-sialyltransferase; cytidine monophosphoacetylneuraminate-lactosylceramide sialyltransferase; ganglioside GM3 synthase; GM3 synthase
Class: Transferases (EC 2.-.-.-) > Glycosyltransferases (EC 2.4.-.-) > Sialyltransferases (EC 2.4.3.-)
Comments:
- Lactose cannot act as acceptor.
- Formerly EC 2.4.99.9.
